MNXR102638: Transport of Phenylalanine by y+LAT1 or y+LAT2 with co-transporter of h in small intestine and kidney

Reaction: PMF (MNXM01) [side 1] + L-arginine (MNXM739527) [side 2] + L-phenylalanine (MNXM741664) [side 1] = PMF (MNXM01) [side 2] + L-arginine (MNXM739527) [side 1] + L-phenylalanine (MNXM741664) [side 2]
Mass and charge balanced. Transport between compartments.
Compounds:
- PMF (MNXM01; mnx:PMF), H, charge 1, SMILES [H+]
- L-arginine (MNXM739527; chebi:32682), C6H15N4O2, charge 1, SMILES NC(=[NH2+])NCCC[C@H]([NH3+])C(=O)[O-]
- L-phenylalanine (MNXM741664; chebi:58095), C9H11NO2, charge 0, SMILES [NH3+][C@@H](CC1=CC=CC=C1)C(=O)[O-]

The same reaction in each source database:
- BiGG PHEyLATthc (Transport of Phenylalanine by y+LAT1 or y+LAT2 with co-transporter of h in small intestine and kidney): H+ [cytosol] + L-Phenylalanine [cytosol] + L-Arginine [extracellular] = L-Arginine [cytosol] + H+ [extracellular] + L-Phenylalanine [extracellular]
- VMH PHEyLATthc: h [extracellular] + L-arginine [cytosol] + L-phenylalanine [extracellular] => h [cytosol] + L-arginine [extracellular] + L-phenylalanine [cytosol]
